Relations of Homo sapiens Hexanoyl-[acp] in Recon X, through Pathway Commons
Pathway Commons derived these pairs by rule from the database's reactions. Any PMIDs belong to those reactions, and may not test the pair.

Hexanoyl-[acp] is produced from 3-Oxooctanoyl-[acp] [PMID 4452359, 6137188, 7567999, 7834997, 8962082, 11750882]; holo-[acyl-carrier protein] [PMID 4452359, 6137188, 7567999, 7834997, 8962082, 11750882]; trans-Hex-2-enoyl-[acp] [PMID 7567999].
Hexanoyl-[acp] is used to produce 3-Oxooctanoyl-[acp] [PMID 4452359, 6137188, 7567999, 7834997, 8962082, 11750882]; holo-[acyl-carrier protein] [PMID 4452359, 6137188, 7567999, 7834997, 8962082, 11750882]; trans-Hex-2-enoyl-[acp] [PMID 7567999].
Hexanoyl-[acp] reacts with carboxyacetyl-[acyl-carrier protein] [PMID 4452359, 6137188, 7567999, 7834997, 8962082, 11750882].